2-(1,3-dimethyl-2,6-dioxo-1,2,3,6-tetrahydro-7H-purin-7-yl)-N-(4-isopropylphenyl)acetamide
Anolis carolinensis, Comparative Toxicogenomics Database, MeSH C552888

Interactions in context:
- 2-(1,3-dimethyl-2,6-dioxo-1,2,3,6-tetrahydro-7H-purin-7-yl)-N-(4-isopropylphenyl)acetamide inhibits the reaction [cinnamaldehyde results in increased activity of TRPA1 protein] (PMID 22791718)
